# ArgR regulon

Organism: Bacteroides uniformis ATCC 8492
Source: RegPrecise 3
Regulator type: Transcription factor
Regulation mode: repressor
Size: 6 genes in 1 operons
Method: comparative genomics reconstruction; positions are relative to the first gene's start codon

Regulated operons:
Operon argR-argA2-argG-BACUNI_00426-argC-argD
  Site: TTAGAATAATTATACAGA at -20 (score 6.1)
  argR (BACUNI_00423): Arginine regulatory protein ArgR
  argA2 (BACUNI_00424): Predicted N-succinyl-L-glutamate synthase (EC 2.3.1.-)
  argG (BACUNI_00425): Argininosuccinate synthase (EC 6.3.4.5)
  BACUNI_00426: hypothetical protein
  argC (BACUNI_00427): N-acetyl-gamma-glutamyl-phosphate reductase (EC 1.2.1.38)
  argD (BACUNI_00428): Acetylornithine aminotransferase (EC 2.6.1.11)

Biological process: Arginine biosynthesis
Effector: Arginine
Regulator family: ArgR
Regulator locus tag: BACUNI_00423
Regulog: ArgR - Bacteroidaceae
